Malonyl-CoA biosynthesis in Phalaenopsis aphrodite subsp. formosana (Moth orchid)

Class: Lipid metabolism

Sub-pathway: malonyl-CoA from acetyl-CoA
Step 1 of 1: Acetyl-coenzyme A carboxylase carboxyl transferase subunit beta, chloroplastic, gene accD, UniProt Q3BAN3, EC 2.1.3.15
  N(6)-carboxybiotinyl-L-lysyl-[protein] + acetyl-CoA = N(6)-biotinyl-L-lysyl-[protein] + malonyl-CoA [RHEA:54728]
  Cofactors: Zn(2+)
  Location: Plastid, chloroplast stroma
  Evidence for the pathway: by sequence model
